3-deoxy-D-manno-octulosonate biosynthesis in Pseudomonas syringae pv. tomato (strain ATCC BAA-871 / DC3000)

Class: Carbohydrate biosynthesis

Sub-pathway: 3-deoxy-D-manno-octulosonate from D-ribulose 5-phosphate
Step 2 of 3: 2-dehydro-3-deoxyphosphooctonate aldolase, gene kdsA (PSPTO_1553), UniProt Q886M4, EC 2.5.1.55
  D-arabinose 5-phosphate + phosphoenolpyruvate + H2O = 3-deoxy-alpha-D-manno-2-octulosonate-8-phosphate + phosphate [RHEA:14053]
  Location: Cytoplasm
  Evidence for the pathway: by sequence model
